# ubiquitin-activating enzyme E1
KEGG ortholog K03178
Symbol: UBE1, UBA1
EC: 6.2.1.45

Pathways
- Ubiquitin mediated proteolysis (map04120)
- Parkinson disease (map05012)
- Pathways of neurodegeneration - multiple diseases (map05022)

Diseases
- Spinal muscular atrophy (H00455)
- VEXAS syndrome (H02971)

Functional classification
- KEGG Orthology (KO) > Brite Hierarchies > Protein families: genetic information processing > Ubiquitin system
- KEGG Orthology (KO) > Brite Hierarchies > Protein families: signaling and cellular processes > Exosome
- Enzymes > 6. Ligases > 6.2  Forming carbon-sulfur bonds > 6.2.1  Acid-thiol ligases > 6.2.1.45  E1 ubiquitin-activating enzyme
- Ubiquitin system > Ubiquitin-activating enzymes (E1) > Ubiquitin activating enzyme
- Exosome > Exosomal proteins > Exosomal proteins of haemopoietic cells  (B-cell, T-cell, DC-cell, reticulocyte, and mast cell)
- Exosome > Exosomal proteins > Exosomal proteins of other body fluids (saliva and urine)
- Exosome > Exosomal proteins > Exosomal proteins of colorectal cancer cells

Genes in model organisms
- Homo sapiens (human): UBA1
- Mus musculus (house mouse): Uba1, Uba1y
- Drosophila melanogaster (fruit fly): Uba1
- Caenorhabditis elegans (nematode): uba-1
- Saccharomyces cerevisiae (budding yeast): UBA1
- Arabidopsis thaliana (thale cress): UBA1, UBA_2
- Rattus norvegicus (rat): Ube1y1, 134484397, Uba1y, Uba1
- Danio rerio (zebrafish): uba7, uba1
- Schizosaccharomyces pombe (fission yeast): uba1
- Oryza sativa japonica (Japanese rice): 4332529, 4344380, 4349557, 9271171

Cross-references
- COG: COG0476

References
- Jin J et al. Dual E1 activation systems for ubiquitin differentially regulate E2 enzyme charging. Nature 447:1135-8 (2007) doi:10.1038/nature05902
- Hatfield PM et al. The ubiquitin-activating enzyme (E1) gene family in Arabidopsis thaliana. Plant J 11:213-26 (1997) PMID:9076989
